A human disease entry

Genes:
* (OTSC11) FOXL1 (forkhead box L1)
* (OTSC12) SMARCA4 (SWI/SNF related BAF chromatin remodeling complex subunit ATPase 4)

Name of this disease: Otosclerosis
KEGG disease H02828
Category: Nervous system disease

Otosclerosis (OTSC) is a common cause of adult-onset progressive hearing loss. It results from dysregulation of bone homeostasis in the otic capsule, most commonly leading to fixation of the stapes bone, impairing sound conduction through the middle ear. Several genomic loci have been mapped in families segregating autosomal dominant otosclerosis. Recently, associations with a few genes have also been identified.

Classification:
* Human diseases in ICD-11 classification > 10 Diseases of the ear or mastoid process > Diseases of inner ear > AB33  Otosclerosis

Cross-references:
* ICD-11: AB33
* OMIM: 166800 620576 620792

References:
* Ealy M and Smith RJH. Otosclerosis. Adv Otorhinolaryngol 70:122-129 (2011) doi:10.1159/000322488
* Abdelfatah N et al. A pathogenic deletion in Forkhead Box L1 (FOXL1) identifies the first otosclerosis (OTSC) gene. Hum Genet 141:965-979 (2022) PMID:34633540 [OTSC11]
* Drabkin M et al. SMARCA4 mutation causes human otosclerosis and a similar phenotype in mice. J Med Genet 61:117-124 (2024) PMID:37399313 [OTSC12]
